Relations of Homo sapiens GSTM1 in KEGG, through Pathway Commons
The pairs below are inferred automatically from reactions and complexes. Any citations are for those, not for the pair itself.

GSTM1 catalyses a step that follows the step catalysed by GLO1; HAGH.
GSTM1 catalyses a step that precedes the step catalysed by GLO1.